Ortholog: aldo-keto reductase family 1 member C13
KEGG ortholog K13374
Symbol: AKR1C13
EC: 1.1.1.218

[Functional classification]
- KEGG Orthology (KO) > Not Included in Pathway or Brite > Unclassified: metabolism > Enzymes with EC numbers
- Enzymes > 1. Oxidoreductases > 1.1  Acting on the CH-OH group of donors > 1.1.1  With NAD+ or NADP+ as acceptor > 1.1.1.218  morphine 6-dehydrogenase

[Genes in model organisms]
- Mus musculus (house mouse): Akr1c13, Akr1c12
- Rattus norvegicus (rat): Akr1c13, Akr1c12, Akr1c12l1

[Cross-references]
- GO: 0050109

[References]
- Todaka T et al. Purification and characterization of NAD-dependent morphine 6-dehydrogenase from hamster liver cytosol, a new member of the aldo-keto reductase superfamily. Arch Biochem Biophys 374:189-97 (2000) doi:10.1006/abbi.1999.1450
